A KEGG ortholog group

[Pathways]
- Lipopolysaccharide biosynthesis (map00540)

[Functional classification]
- KEGG Orthology (KO) > Brite Hierarchies > Protein families: metabolism > Lipopolysaccharide biosynthesis proteins
- Lipopolysaccharide biosynthesis proteins > Core region

The ortholog described above: heptose III glucuronosyltransferase
KEGG ortholog K19354
Symbol: waaH
EC: 2.4.1.-

[Genes in model organisms]
- Escherichia coli K-12 MG1655: waaH

[Cross-references]
- COG: COG0463
- CAZy: GT2

[References]
- Klein G et al. Molecular and structural basis of inner core lipopolysaccharide alterations in Escherichia coli: incorporation of glucuronic acid and phosphoethanolamine in the heptose region. J Biol Chem 288:8111-27 (2013) doi:10.1074/jbc.M112.445981
